From DNA Damage to Cancer Progression: Potential Effects of Cytolethal Distending Toxin
From DNA Damage to Cancer Progression: Potential Effects of Cytolethal Distending Toxin. Yi-Ru Lai, et al. Front Immunol. 2021;12:760451. PMC8634426, F1

Carcinogenic induction caused by CDT. Binding of CdtA and CdtC to lipid rafts facilitates the entry of CdtB and CdtC. In the cytoplasm, CdtB dissociates with CdtC and translocates into the nucleus alone. As a DNase, CdtB damages the host DNA and immediately triggers the activation of ATM, which is involved in the formation of monomer and biochemical modifications including phosphorylation and acetylation. (1) Activated ATM targets H2AX, phosphorylated on Ser139 (γH2AX), and initiates the cascade of DDR signaling pathway. (2) To allow for DNA repair, with the co-signaling of MRN complex, ATM also activates CHK2 and p53 to stall cell cycle progression. (3) When the DNA damage is too devastating, the cells are prone to undergo apoptosis. However, the cells with misrepaired DNA can continue cycling, thereby accumulating mutations to cause genomic instability. Activated ATM also causes dephosphorylation of Net1, which is activated and translocated to the cytoplasm. Net1 switches the inactive GDP-bound form to the active GTP-bound form of RhoA. The downstream region of RhoA mainly diverges into two pathways: (4) one activates p38 MAPK and further promotes cell survival and proliferation, and (5) the other activates ROCK and induces the formation of actin stress fibers. In addition, stress fibers are often anchored on the focal adhesion complex constituting integrin, of which the inside-out activation signal can be transduced by ATM. Together, these cellular responses triggered by CDT are related to the acquisition of cancer hallmarks.

Candidate Homo sapiens genes, from OCR of the figure and alias matching: RAD50, MRE11, H2AX, ATM, NET1, RHOA
Candidate Mus musculus genes, from OCR of the figure and alias matching: Rad50, H2ax, Atm, Net1, Rhoa
